Pathway figure: Diterpenes Specially Produced by Fungi: Structures, Biological Activities, and Biosynthesis (2010–2020)
Paper: Diterpenes Specially Produced by Fungi: Structures, Biological Activities, and Biosynthesis (2010–2020). Fa-Lei Zhang, et al. J Fungi (Basel). 2022 Mar;8(3):244. PMC8951520, SF11

Caption: The biosynthetic pathway for sordarin 195 and hypoxysordarin 197 [].
